aromatic compounds degradation via β-ketoadipate

Source: MetaCyc pathway diagram

Identifier: PWY-5431

Processes:
1. protocatechuate + O2 => 2 H+ + 3-carboxy-cis,cis-muconate
   catalysed by: P3,4O (PcaG, PcaH) (needs or is activated by Fe3+) (inhibited by fluoride, acetate, iodide, chloride); protocatechuate 3,4-dioxygenase type II (protocatechuate 3,4-dioxygenase type II α subunit, protocatechuate 3,4-dioxygenase type II β subunit)
2. 3-carboxy-cis,cis-muconate + H+ => (2-carboxy-2,5-dihydro-5-oxofuran-2-yl)-acetate
   catalysed by: 3-carboxymuconate lactonizing enzyme type 2; PcaB (inhibited by Cu2+, Co2+, Ni2+, potassium chloride)
3. H+ + (2-carboxy-2,5-dihydro-5-oxofuran-2-yl)-acetate => (4,5-dihydro-5-oxofuran-2-yl)-acetate + CO2
   catalysed by: PcaC
4. catechol + O2 => 2 H+ + cis,cis-muconate
   catalysed by: CatA; SalD
5. cis,cis-muconate + H+ => (+)-muconolactone
   catalysed by: chloromuconate cycloisomerase; CatB; SalC
6. (+)-muconolactone => (4,5-dihydro-5-oxofuran-2-yl)-acetate
   catalysed by: CatC
7. H2O + (4,5-dihydro-5-oxofuran-2-yl)-acetate => 3-oxoadipate + H+
   catalysed by: PcaD
8. 3-oxoadipate + succinyl-CoA => 3-oxoadipyl-CoA + succinate
   catalysed by: β-ketoadipate:succinyl CoA transferase (PcaJ, PcaI)
9. acetyl-CoA + succinyl-CoA => coenzyme A + 3-oxoadipyl-CoA
   catalysed by: PaaJ; PcaF; PcaF (inhibited by Zn2+, 2-hydroxy-3-oxoadipate, 2-chloro-3-oxoadipate, 5-chloro-4-oxopentanoate, hydrogen cyanide, Cu2+)
